# Il1rl1 (interleukin 1 receptor-like 1)

Organism: Mus musculus
Source: PhosphoSitePlus regulatory sites

Modified sites with a known effect (2):
- K326 ubiquitylation: HTIRLRRkQPIDHRS | function: protein degradation | process: apoptosis, inhibited | PMID 22660580
- S442 phosphorylation: AATVVESsIQNSRRQ | domain TIR | function: receptor internalization, induced; protein degradation; molecular association, regulation | protein binding: FBXL19 (induced) | PMID 22660580; 25472995

Protein type: Membrane protein, integral; Receptor, cytokine
UniProt: P14719
